A drug

[Properties]
* Formula: C21H32O2
* Exact mass: 316.2402
* Mol weight: 316.48

[Efficacy]
* Prohormone

This drug is Pregnenolone (JAN/INN).
KEGG drug D00143

[Comment]
* progesterone congener
* Same as: C01953
* Chemical structure group: DG01792

[Cross-references]
* CAS: 145-13-1
* PubChem: 7847211
* ChEBI: 16581
* PDB-CCD: PLO[PDBj]
* LigandBox: D00143
* J-GLOBAL: J11.381F
